One subsystem of Recon3D, a genome-scale metabolic model of Homo sapiens: 573 reactions and 55 genes (part 2 of 3).

184. Demethylation of tacrolimus to 15-O-desmethyl tacrolimus in hepatocytes
   S-Adenosyl-L-homocysteine + H+ + Tacrolimus => 15-DMT or M-III, 15-O-desmethyl tacrolimus + S-Adenosyl-L-methionine  (endoplasmic reticulum)

185. Demethylation of 15-O-desmethyl tacrolimus to 15, 31-O-Didesmethyl-tacrolimus in hepatocytes
   15-DMT or M-III, 15-O-desmethyl tacrolimus + S-Adenosyl-L-homocysteine + H+ => 15, 31-O-Didesmethyl-tacrolimus + S-Adenosyl-L-methionine  (endoplasmic reticulum)

186. 15DMTitr
   15-DMT or M-III, 15-O-desmethyl tacrolimus [endoplasmic reticulum] <=> 15-DMT or M-III, 15-O-desmethyl tacrolimus [cytosol]

187. Efflux of 15-O-desmethyl tacrolimus into intestinal lumen by ABC transporter
   15-DMT or M-III, 15-O-desmethyl tacrolimus [cytosol] + ATP [cytosol] + H2O [cytosol] => 15-DMT or M-III, 15-O-desmethyl tacrolimus [extracellular space] + ADP [cytosol] + H+ [cytosol] + Phosphate [cytosol]

188. Exit of 15-O-desmethyl tacrolimus into portal blood
   15-DMT or M-III, 15-O-desmethyl tacrolimus [cytosol] <=> 15-DMT or M-III, 15-O-desmethyl tacrolimus [extracellular space]

189. Demethylation of tacrolimus to 31-O-desmethyl tacrolimus in hepatocytes
   S-Adenosyl-L-homocysteine + H+ + Tacrolimus => 31-DMT or M-II, 31-O-desmethyl tacrolimus + S-Adenosyl-L-methionine  (endoplasmic reticulum)

190. 31DMTitr
   31-DMT or M-II, 31-O-desmethyl tacrolimus [endoplasmic reticulum] <=> 31-DMT or M-II, 31-O-desmethyl tacrolimus [cytosol]

191. Efflux of 31-O-desmethyl tacrolimus into intestinal lumen by ABC transporter
   31-DMT or M-II, 31-O-desmethyl tacrolimus [cytosol] + ATP [cytosol] + H2O [cytosol] => 31-DMT or M-II, 31-O-desmethyl tacrolimus [extracellular space] + ADP [cytosol] + H+ [cytosol] + Phosphate [cytosol]

192. Exit of 31-O-desmethyl tacrolimus into portal blood
   31-DMT or M-II, 31-O-desmethyl tacrolimus [cytosol] <=> 31-DMT or M-II, 31-O-desmethyl tacrolimus [extracellular space]

193. Demethylation of cerivastatin-M23 to M24 in hepatocytes
   S-Adenosyl-L-homocysteine + Cerivastatin-M23 + 2 H+ + NADPH + O2 => S-Adenosyl-L-methionine + Cerivastatin-M24 + Hydrogen peroxide + NADP+  (endoplasmic reticulum)
   Genes: CYP2C8 or CYP3A4

194. CRVSM24itr
   Cerivastatin-M24 [endoplasmic reticulum] <=> Cerivastatin-M24 [cytosol]

195. Efflux of cerivastatin-M24 into bile
   ATP [cytosol] + Cerivastatin-M24 [cytosol] + H2O [cytosol] => ADP [cytosol] + Cerivastatin-M24 [extracellular space] + H+ [cytosol] + Phosphate [cytosol]
   Genes: ABCG2

196. Exit of cerivastatin-M24 into hepatic vein
   Cerivastatin-M24 [cytosol] <=> Cerivastatin-M24 [extracellular space]

197. Demethylation of rosuvastatin in hepatocytes
   2 S-Adenosyl-L-homocysteine + H+ + NADPH + O2 + Rosuvastatin => 2 S-Adenosyl-L-methionine + Hydrogen peroxide + NADP+ + N-desmethyl-rosuvastatin  (endoplasmic reticulum)
   Genes: CYP2C9 or CYP2C19

198. NDERSVitr
   N-desmethyl-rosuvastatin [cytosol] <=> N-desmethyl-rosuvastatin [endoplasmic reticulum]

199. Demethylation of nitropyridine metabolite of nifedipine in hepatocytes
   S-Adenosyl-L-homocysteine + Nitropyridine metabolite of nifedipine => S-Adenosyl-L-methionine + Acid metabolite of nifedipine  (endoplasmic reticulum)

200. Oxidation of acid metabolite of nifedipine in hepatocytes
   H+ + NADPH + Acid metabolite of nifedipine + O2 => H2O + NADP+ + Hydroxy metabolite of nifedipine  (endoplasmic reticulum)
   Genes: CYP3A4 or CYP3A5

201. NFDOHitr
   Hydroxy metabolite of nifedipine [endoplasmic reticulum] <=> Hydroxy metabolite of nifedipine [cytosol]

202. Exit of hydroxy metabolite of nifedipine into portal vein
   Hydroxy metabolite of nifedipine [cytosol] <=> Hydroxy metabolite of nifedipine [extracellular space]

203. Lactonization of hydroxy metabolite of nifedipine in hepatocytes
   H+ + Hydroxy metabolite of nifedipine <=> H2O + Lactone form of nifedipine  (cytosol)

204. Exit of lactone form of nifedipine into portal vein
   Lactone form of nifedipine [cytosol] <=> Lactone form of nifedipine [extracellular space]

205. NFDACitr
   Acid metabolite of nifedipine [endoplasmic reticulum] <=> Acid metabolite of nifedipine [cytosol]

206. Exit of acid metabolite of nifedipine into portal vein
   Acid metabolite of nifedipine [cytosol] <=> Acid metabolite of nifedipine [extracellular space]

207. Oxidation of fluvastatin to N-desisopropyl-fluvastatin in hepatocytes
   3 S-Adenosyl-L-homocysteine + Fluvastatin + 4 H+ + NADPH + O2 => 3 S-Adenosyl-L-methionine + N-desisopropyl-fluvastatin + Hydrogen peroxide + NADP+  (endoplasmic reticulum)
   Genes: CYP2C9

208. DESFVSitr
   N-desisopropyl-fluvastatin [cytosol] <=> N-desisopropyl-fluvastatin [endoplasmic reticulum]

209. Oxidation of pravastatin to desacyl pravastatin in hepatocytes
   5 S-Adenosyl-L-homocysteine + 6 H+ + NADPH + Pravastatin => 5 S-Adenosyl-L-methionine + Desacyl dehydro-pravastatin + 2 H2O + NADP+  (endoplasmic reticulum)
   Genes: CYP3A4

210. DSPVSitr
   Desacyl dehydro-pravastatin [endoplasmic reticulum] <=> Desacyl dehydro-pravastatin [cytosol]

211. Efflux of desacyl dehydro-pravastatin into bile
   ATP [cytosol] + Desacyl dehydro-pravastatin [cytosol] + H2O [cytosol] => ADP [cytosol] + Desacyl dehydro-pravastatin [extracellular space] + H+ [cytosol] + Phosphate [cytosol]
   Genes: ABCC2 or ABCG2 or ABCB11

212. Exit of desacyl dehydro-pravastatin into hepatic vein
   Desacyl dehydro-pravastatin [cytosol] <=> Desacyl dehydro-pravastatin [extracellular space]

213. Formation of epoxy derivative of tacrolimus in hepatocytes
   3 S-Adenosyl-L-homocysteine + 3 H+ + O2 + Tacrolimus => 3 S-Adenosyl-L-methionine + 31-O-Desmethyl,19-Hydroxy,37, 39-Epoxy-tacrolimus  (endoplasmic reticulum)

214. EPOXTACitr
   31-O-Desmethyl,19-Hydroxy,37, 39-Epoxy-tacrolimus [cytosol] <=> 31-O-Desmethyl,19-Hydroxy,37, 39-Epoxy-tacrolimus [endoplasmic reticulum]

215. Glucuronidation of 3-methoxy-acetaminophen in hepatocytes
   3-methoxy-acetaminophen + S-Adenosyl-L-homocysteine + UDP-D-glucuronate => S-Adenosyl-L-methionine + Glucuronide-conjugate of 3-methoxy-acetaminophen + UDP  (endoplasmic reticulum)
   Genes: UGT1A9 or UGT1A6 or UGT1A1

216. GLC3MEACPitr
   Glucuronide-conjugate of 3-methoxy-acetaminophen [cytosol] <=> Glucuronide-conjugate of 3-methoxy-acetaminophen [endoplasmic reticulum]

217. PAPitr
   Adenosine 3',5'-bisphosphate [endoplasmic reticulum] <=> Adenosine 3',5'-bisphosphate [cytosol]

218. Glucuronidation of thiomethyl-acetaminophen conjugate in hepatocytes
   Thiomethyl-conjugate-acetaminophen + UDP-D-glucuronate => Glucuronide-thiomethyl-acetaminophen conjugate + H+ + UDP  (endoplasmic reticulum)

219. GTACMPitr
   Glucuronide-thiomethyl-acetaminophen conjugate [cytosol] <=> Glucuronide-thiomethyl-acetaminophen conjugate [endoplasmic reticulum]

220. TMACMPitr
   Thiomethyl-conjugate-acetaminophen [endoplasmic reticulum] <=> Thiomethyl-conjugate-acetaminophen [cytosol]

221. Sulphation of thiomethyl-acetaminophen conjugate in hepatocytes
   3'-Phosphoadenylyl sulfate + Thiomethyl-conjugate-acetaminophen => H+ + Adenosine 3',5'-bisphosphate + Sulphate-conjugate of thiomethyl-acetaminophen  (cytosol)

222. Efflux of sulphate-thiomethyl-acetaminophen conjugate into hepatic vein
   ATP [cytosol] + H2O [cytosol] + Sulphate-conjugate of thiomethyl-acetaminophen [cytosol] => ADP [cytosol] + H+ [cytosol] + Phosphate [cytosol] + Sulphate-conjugate of thiomethyl-acetaminophen [extracellular space]

223. Formation of thiomethyl-sulphoxide-conjugate of acetaminophen in hepatocytes
   H+ + NADPH + O2 + Thiomethyl-conjugate-acetaminophen => H2O + NADP+ + Thiomethyl-sulphoxide-conjugate-acetaminophen  (endoplasmic reticulum)

224. THSACMPitr
   Thiomethyl-sulphoxide-conjugate-acetaminophen [endoplasmic reticulum] <=> Thiomethyl-sulphoxide-conjugate-acetaminophen [cytosol]

225. Sulphation of thiomethyl-sulphoxide-conjugate of acetaminophen in hepatocytes
   3'-Phosphoadenylyl sulfate + Thiomethyl-sulphoxide-conjugate-acetaminophen => H+ + Adenosine 3',5'-bisphosphate + Thiomethyl-sulphoxide-acetaminophen-sulphate  (cytosol)

226. Efflux of thiomethyl-sulphoxide-acetaminophen-sulphate into hepatic vein
   ATP [cytosol] + H2O [cytosol] + Thiomethyl-sulphoxide-acetaminophen-sulphate [cytosol] => ADP [cytosol] + H+ [cytosol] + Phosphate [cytosol] + Thiomethyl-sulphoxide-acetaminophen-sulphate [extracellular space]

227. Glucuronidation of thiomethyl-sulphoxide-conjugate of acetaminophen in hepatocytes
   Thiomethyl-sulphoxide-conjugate-acetaminophen + UDP-D-glucuronate => H+ + Thiomethyl-sulphoxide-acetaminophen-glucuronide + UDP  (endoplasmic reticulum)

228. TSACMGLUCitr
   Thiomethyl-sulphoxide-acetaminophen-glucuronide [cytosol] <=> Thiomethyl-sulphoxide-acetaminophen-glucuronide [endoplasmic reticulum]

229. CRVSM31itr
   Cerivastatin-M31 [cytosol] <=> Cerivastatin-M31 [endoplasmic reticulum]

230. CRVSM22itr
   Cerivastatin-M22 [endoplasmic reticulum] <=> Cerivastatin-M22 [cytosol]

231. De-lactonization of cerivastatin-M22 to cerivastatin-M1 in hepatocytes
   S-Adenosyl-L-homocysteine + Cerivastatin-M22 + H2O + H+ => S-Adenosyl-L-methionine + Cerivastatin-M1  (cytosol)

232. Formation of 3-methoxy-acetaminophen in hepatocytes
   3-hydroxy-acetaminophen + S-Adenosyl-L-methionine => 3-methoxy-acetaminophen + S-Adenosyl-L-homocysteine + H+  (cytosol)

233. Sulphation of 3-methoxy-acetaminophen in hepatocytes
   3-methoxy-acetaminophen + S-Adenosyl-L-homocysteine + 3'-Phosphoadenylyl sulfate => S-Adenosyl-L-methionine + Adenosine 3',5'-bisphosphate + Sulphate-conjugate-3-methoxy-acetaminophen  (cytosol)

234. Thioesterase/ hydrolase for release of des-isoproylpropionic-acid-fluvastatin in hepatocytes
   2 S-Adenosyl-L-methionine + H2O + Des-isoproylpropionic-acid-fluvastatin-CoA => 2 S-Adenosyl-L-homocysteine + CoA + 2 H+ + Des-isoproylpropionic-acid-fluvastatin  (cytosol)

235. Demethylation of AM1c9 to AM1c4N9 in hepatocytes (alternative mechanism)
   S-Adenosyl-L-homocysteine + AM1c9 (cyclosporine) + H+ => AM1c4N9 (cyclosporine) + S-Adenosyl-L-methionine  (cytosol)

236. Efflux of AM1c4N9-cyclosporine into bile
   AM1c4N9 (cyclosporine) [cytosol] + ATP [cytosol] + H2O [cytosol] => ADP [cytosol] + AM1c4N9 (cyclosporine) [extracellular space] + H+ [cytosol] + Phosphate [cytosol]

237. De-lactonization of cerivastatin-M31 to cerivastatin-M23 in hepatocytes
   S-Adenosyl-L-homocysteine + Cerivastatin-M31 + H2O + H+ => S-Adenosyl-L-methionine + Cerivastatin-M23  (cytosol)

238. Exit of cerivastatin-M23 into hepatic vein
   Cerivastatin-M23 [cytosol] <=> Cerivastatin-M23 [extracellular space]

239. Efflux of cerivastatin-M23 into bile
   ATP [cytosol] + Cerivastatin-M23 [cytosol] + H2O [cytosol] => ADP [cytosol] + Cerivastatin-M23 [extracellular space] + H+ [cytosol] + Phosphate [cytosol]
   Genes: ABCG2

240. Demethylation of AM9 to AM4N9 in hepatocytes
   S-Adenosyl-L-homocysteine + AM9 (cyclosporine) + H+ => AM4N9 (cyclosporine) + S-Adenosyl-L-methionine  (cytosol)

241. Efflux of AM4N9-cyclosporine into hepatic vein
   AM4N9 (cyclosporine) [cytosol] <=> AM4N9 (cyclosporine) [extracellular space]

242. Efflux of AM4N9-cyclosporine into bile
   AM4N9 (cyclosporine) [cytosol] + ATP [cytosol] + H2O [cytosol] => ADP [cytosol] + AM4N9 (cyclosporine) [extracellular space] + H+ [cytosol] + Phosphate [cytosol]

243. AM4N9CSitr
   AM4N9 (cyclosporine) [endoplasmic reticulum] <=> AM4N9 (cyclosporine) [cytosol]

244. Demethylation of cyclosporine to AM4N in hepatocytes
   S-Adenosyl-L-homocysteine + Cyclosporine + H+ => AM4N (cyclosporine) + S-Adenosyl-L-methionine  (cytosol)

245. Efflux of AM4N-cyclosporine into bile
   AM4N (cyclosporine) [cytosol] + ATP [cytosol] + H2O [cytosol] => ADP [cytosol] + AM4N (cyclosporine) [extracellular space] + H+ [cytosol] + Phosphate [cytosol]

246. Efflux of AM4N (cyclosporine) into portal blood
   AM4N (cyclosporine) [cytosol] <=> AM4N (cyclosporine) [extracellular space]

247. AM4NCSitr
   AM4N (cyclosporine) [cytosol] <=> AM4N (cyclosporine) [endoplasmic reticulum]

248. Oxidation of AM4N to AM4N9 in hepatocytes
   AM4N (cyclosporine) + H+ + NADPH + O2 => AM4N9 (cyclosporine) + H2O + NADP+  (endoplasmic reticulum)

249. Demethylation of AM1A to AM1A4N in hepatocytes
   S-Adenosyl-L-homocysteine + AM1A (cyclosporine) + H+ => AM1A4N (cyclosporine) + S-Adenosyl-L-methionine  (cytosol)

250. Efflux of AM1A4N-cyclosporine into bile
   AM1A4N (cyclosporine) [cytosol] + ATP [cytosol] + H2O [cytosol] => ADP [cytosol] + AM1A4N (cyclosporine) [extracellular space] + H+ [cytosol] + Phosphate [cytosol]

251. Exit of des-isoproylpropionic-acid-fluvastatin into hepatic vein
   Des-isoproylpropionic-acid-fluvastatin [cytosol] <=> Des-isoproylpropionic-acid-fluvastatin [extracellular space]

252. Efflux of sulphate-conjugate-3-methoxy-acetaminophen into hepatic vein
   ATP [cytosol] + H2O [cytosol] + Sulphate-conjugate-3-methoxy-acetaminophen [cytosol] => ADP [cytosol] + H+ [cytosol] + Phosphate [cytosol] + Sulphate-conjugate-3-methoxy-acetaminophen [extracellular space]

253. 3MEACMPitr
   3-methoxy-acetaminophen [cytosol] <=> 3-methoxy-acetaminophen [endoplasmic reticulum]

254. Exit of cerivastatin-M1 into hepatic vein
   Cerivastatin-M1 [cytosol] <=> Cerivastatin-M1 [extracellular space]

255. Efflux of cerivastatin-M1 into bile
   ATP [cytosol] + Cerivastatin-M1 [cytosol] + H2O [cytosol] => ADP [cytosol] + Cerivastatin-M1 [extracellular space] + H+ [cytosol] + Phosphate [cytosol]
   Genes: ABCG2

256. Hydroxylation of cerivastatin-M1 to M24 in hepatocytes
   Cerivastatin-M1 + H+ + NADPH + O2 => Cerivastatin-M24 + H2O + NADP+  (endoplasmic reticulum)
   Genes: CYP2C8 or CYP3A4

257. Glucuronidation of cerivastatin-M1
   Cerivastatin-M1 + UDP-D-glucuronate => Cerivastatin-M1-glucuronide + H+ + UDP  (endoplasmic reticulum)
   Genes: UGT1A1 or UGT1A3

258. Beta-glucuronidase of cerivastatin-M1-glucuronide to M1 form
   Cerivastatin-M1-glucuronide + H2O => Cerivastatin-M1 + D-Glucuronate  (endoplasmic reticulum)
   Genes: GUSB

259. Hydroxylation of cerivastatin to M23 in hepatocytes
   Cerivastatin + H+ + NADPH + O2 => Cerivastatin-M23 + H2O + NADP+  (endoplasmic reticulum)
   Genes: CYP2C8

260. Glucuronidation of cerivastatin-M23
   Cerivastatin-M23 + UDP-D-glucuronate => Cerivastatin-M23-glucuronide + H+ + UDP  (endoplasmic reticulum)
   Genes: UGT1A1 or UGT1A3

261. Beta-glucuronidase of cerivastatin-M23-glucuronide to M23 form
   Cerivastatin-M23-glucuronide + H2O => Cerivastatin-M23 + D-Glucuronate  (endoplasmic reticulum)
   Genes: GUSB

262. Uptake of fluvastatin by enterocytes
   Fluvastatin [extracellular space] + Bicarbonate [cytosol] <=> Fluvastatin [cytosol] + Bicarbonate [extracellular space]
   Genes: SLCO2B1

263. Efflux of fluvastatin from enterocytes into portal blood
   Fluvastatin [cytosol] <=> Fluvastatin [extracellular space]

264. FVSitr
   Fluvastatin [cytosol] <=> Fluvastatin [endoplasmic reticulum]

265. Oxidation of fluvastatin to 5-hydroxy-fluvastatin in hepatocytes
   Fluvastatin + H+ + NADPH + O2 => 5-hydroxy-fluvastatin + H2O + NADP+  (endoplasmic reticulum)
   Genes: CYP2C9 or CYP3A4 or CYP2C8 or CYP2D6

266. Glucuronidation of 5-hydroxy-fluvastatin
   5-hydroxy-fluvastatin + UDP-D-glucuronate => 5-hydroxy-fluvastatin-glucuronide + H+ + UDP  (endoplasmic reticulum)

267. 5OHFVSGLUitr
   5-hydroxy-fluvastatin-glucuronide [cytosol] <=> 5-hydroxy-fluvastatin-glucuronide [endoplasmic reticulum]

268. Glucuronidation of 6-hydroxy-fluvastatin
   5-hydroxy-fluvastatin + UDP-D-glucuronate => 6-hydroxy-fluvastatin-glucuronide + H+ + UDP  (endoplasmic reticulum)

269. 6OHFVSGLUitr
   6-hydroxy-fluvastatin-glucuronide [cytosol] <=> 6-hydroxy-fluvastatin-glucuronide [endoplasmic reticulum]

270. 5OHFVSitr
   5-hydroxy-fluvastatin [endoplasmic reticulum] <=> 5-hydroxy-fluvastatin [cytosol]

271. Efflux of 5-hydroxy-fluvastatin into bile for excretion into faeces
   5-hydroxy-fluvastatin [cytosol] + ATP [cytosol] + H2O [cytosol] => 5-hydroxy-fluvastatin [extracellular space] + ADP [cytosol] + H+ [cytosol] + Phosphate [cytosol]

272. Oxidation of fluvastatin to 6-hydroxy-fluvastatin in hepatocytes
   Fluvastatin + H+ + NADPH + O2 => 6-hydroxy-fluvastatin + H2O + NADP+  (endoplasmic reticulum)
   Genes: CYP2C9

273. 6OHFVSitr
   6-hydroxy-fluvastatin [cytosol] <=> 6-hydroxy-fluvastatin [endoplasmic reticulum]

274. Glucuronidation of fluvastatin
   Fluvastatin + UDP-D-glucuronate => Fluvstatin-glucuronide + H+ + UDP  (endoplasmic reticulum)

275. Spontaneous conversion of glucuronide to trans-lactone-fluvastatin in hepatocytes
   Fluvstatin-glucuronide => D-Glucuronate + Trans-lactone-fluvastatin  (endoplasmic reticulum)

276. Hydrolysis of lactone to fluvastatin in hepatocytes
   H2O + Trans-lactone-fluvastatin => Fluvastatin  (endoplasmic reticulum)

277. TLACFVSitr
   Trans-lactone-fluvastatin [endoplasmic reticulum] <=> Trans-lactone-fluvastatin [cytosol]

278. Exit of trans-lactone-fluvastatin into hepatic vein for excretion in urine
   Trans-lactone-fluvastatin [cytosol] <=> Trans-lactone-fluvastatin [extracellular space]

279. FVSitx
   Fluvastatin [cytosol] <=> Fluvastatin [peroxisome/glyoxysome]

280. Formation of deoxy-fluvastatin-dinor
   CoA + Fluvastatin + H2O + NAD+ => Acetyl-CoA + Deoxy-fluvastatin-dinor + Hydrogen peroxide + H+ + NADH  (peroxisome/glyoxysome)
   Genes: ACOX1 or EHHADH or HSD17B4 or ACAA1

281. DEOXFVSitx
   Deoxy-fluvastatin-dinor [cytosol] <=> Deoxy-fluvastatin-dinor [peroxisome/glyoxysome]

282. Efflux of fluvastatin into bile for excretion into faeces
   ATP [cytosol] + Fluvastatin [cytosol] + H2O [cytosol] => ADP [cytosol] + Fluvastatin [extracellular space] + H+ [cytosol] + Phosphate [cytosol]

283. Threo isomer formation of fluvastatin
   Fluvastatin => Threo-isomer of fluvastain  (cytosol)

284. Exit of threo-isomer of fluvastain into hepatic vein for excretion in urine
   Threo-isomer of fluvastain [cytosol] <=> Threo-isomer of fluvastain [extracellular space]

285. FVSCOAhc
   ATP + CoA + Fluvastatin => AMP + Fluvastatin-CoA form + Diphosphate  (cytosol)

286. FVSCOAitx
   Fluvastatin-CoA form [cytosol] <=> Fluvastatin-CoA form [peroxisome/glyoxysome]

287. Beta oxidation (4 cycles) & CYP oxidation of fluvastatin-CoA to des-isoproylpropionic-acid-fluvastatin-CoA in hepatocytes
   4 CoA + Fluvastatin-CoA form + 4 NAD+ + NADPH + 2 O2 => 4 Acetyl-CoA + 2 Hydrogen peroxide + 2 H2O + 4 H+ + 4 NADH + NADP+ + Des-isoproylpropionic-acid-fluvastatin-CoA  (peroxisome/glyoxysome)
   Genes: ACOX1 or EHHADH or HSD17B4 or ACAA1 or CYP2C9

288. PROFVSCOAitx
   Des-isoproylpropionic-acid-fluvastatin-CoA [peroxisome/glyoxysome] <=> Des-isoproylpropionic-acid-fluvastatin-CoA [cytosol]

289. Uptake of simvastatin by hepatocytes
   Bicarbonate [cytosol] + Simvastatin lactone form [extracellular space] <=> Bicarbonate [extracellular space] + Simvastatin lactone form [cytosol]
   Genes: SLCO1B1

290. Uptake of pitavastatin by enterocytes
   Bicarbonate [cytosol] + Pitavastatin [extracellular space] <=> Bicarbonate [extracellular space] + Pitavastatin [cytosol]
   Genes: SLCO1A2 or SLCO2B1

291. Uptake of pravastatin by enterocytes
   Bicarbonate [cytosol] + Pravastatin [extracellular space] <=> Bicarbonate [extracellular space] + Pravastatin [cytosol]
   Genes: SLCO2B1

292. Isomerization of pravastatin to 3-alpha-iso-pravastatin in hepatocytes
   Pravastatin => 3-alpha-iso-pravastatin  (cytosol)

293. Isomerization of pravastatin to 6-epi-pravastatin in hepatocytes
   Pravastatin => 6-epipravastatin  (cytosol)

294. Pravastatin exit into portal blood
   Pravastatin [cytosol] <=> Pravastatin [extracellular space]

295. Uptake of pravastatin by enterocytes via proton coupled mechanism
   H+ [extracellular space] + Pravastatin [extracellular space] <=> H+ [cytosol] + Pravastatin [cytosol]

296. Pravastatin efflux into lumen for excretion into feces
   ATP [cytosol] + H2O [cytosol] + Pravastatin [cytosol] => ADP [cytosol] + H+ [cytosol] + Phosphate [cytosol] + Pravastatin [extracellular space]
   Genes: ABCC2 or ABCG2

297. PVSitr
   Pravastatin [cytosol] <=> Pravastatin [endoplasmic reticulum]

298. Conversion of pravastatin to 3-alpha-5-beta-dihydroxy pravastatin in entercoytes
   H+ + 2 NADPH + 2 O2 + Pravastatin => 3'-alpha,5'beta-dihydroxy-pravastatin / 3'-alpha5'beta6'beta-trihydroxy pravastatin + 2 H2O + 2 NADP+  (endoplasmic reticulum)
   Genes: CYP3A4

299. Formation of triol metabolite of pravastatin in hepatocytes
   2 H+ + 2 NADPH + 2 O2 + Pravastatin => Hydrogen peroxide + 2 NADP+ + Triol metabolite of pravastatin  (endoplasmic reticulum)
   Genes: CYP3A4

300. Oxidation of triol metabolite to 3-keto-5,6,-dihydroxy-pravastatin in hepatocytes
   H+ + NADPH + O2 + Triol metabolite of pravastatin => 3-keto-5,6,-dihydroxy-pravastatin + 2 H2O + NADP+  (endoplasmic reticulum)
   Genes: CYP3A4

301. 56DHPVSitr
   3-keto-5,6,-dihydroxy-pravastatin [endoplasmic reticulum] <=> 3-keto-5,6,-dihydroxy-pravastatin [cytosol]

302. Exit of 3-keto-5,6,-dihydroxy-pravastatin into hepatic vein
   3-keto-5,6,-dihydroxy-pravastatin [cytosol] <=> 3-keto-5,6,-dihydroxy-pravastatin [extracellular space]

303. Efflux of 3-keto-5,6,-dihydroxy-pravastatin into bile
   3-keto-5,6,-dihydroxy-pravastatin [cytosol] + ATP [cytosol] + H2O [cytosol] => 3-keto-5,6,-dihydroxy-pravastatin [extracellular space] + ADP [cytosol] + H+ [cytosol] + Phosphate [cytosol]
   Genes: ABCC2 or ABCG2 or ABCB11

304. TRIPVSitr
   Triol metabolite of pravastatin [endoplasmic reticulum] <=> Triol metabolite of pravastatin [cytosol]

305. Efflux of triol metabolite of pravastatin into bile
   ATP [cytosol] + H2O [cytosol] + Triol metabolite of pravastatin [cytosol] => ADP [cytosol] + H+ [cytosol] + Phosphate [cytosol] + Triol metabolite of pravastatin [extracellular space]
   Genes: ABCC2 or ABCG2 or ABCB11

306. Exit of triol metabolite of pravastatin into hepatic vein
   Triol metabolite of pravastatin [cytosol] <=> Triol metabolite of pravastatin [extracellular space]

307. Oxidation of pravastatin to 3-hydroxy pravastatin in hepatocytes
   H+ + NADPH + O2 + Pravastatin => 3'-S-hydroxy-pravastatin + H2O + NADP+  (endoplasmic reticulum)
   Genes: CYP3A4 or (CYP4F3 or CYP4F2)

308. Glucuronidation of pravastatin in hepatocytes
   Pravastatin + UDP-D-glucuronate => H+ + Pravastatin glucuronide + UDP  (endoplasmic reticulum)

309. PVSGLUCitr
   Pravastatin glucuronide [endoplasmic reticulum] <=> Pravastatin glucuronide [cytosol]

310. Exit of pravastatin glucuronide into hepatic vein
   Pravastatin glucuronide [cytosol] <=> Pravastatin glucuronide [extracellular space]

311. Efflux of pravastatin glucuronide into bile
   ATP [cytosol] + H2O [cytosol] + Pravastatin glucuronide [cytosol] => ADP [cytosol] + H+ [cytosol] + Phosphate [cytosol] + Pravastatin glucuronide [extracellular space]
   Genes: ABCC2 or ABCG2 or ABCB11

312. Efflux of pitavastatin by BCRP from the enterocytes into lumen
   ATP [cytosol] + H2O [cytosol] + Pitavastatin [cytosol] => ADP [cytosol] + H+ [cytosol] + Phosphate [cytosol] + Pitavastatin [extracellular space]
   Genes: ABCG2

313. Efflux of pitavastatin from enterocytes into portal blood
   Pitavastatin [cytosol] <=> Pitavastatin [extracellular space]

314. PTVSTitr
   Pitavastatin [cytosol] <=> Pitavastatin [endoplasmic reticulum]

315. Oxidation of pitavastatin to pitavastatin-M13 in hepatocytes
   H+ + NADPH + 2 O2 + Pitavastatin => Hydrogen peroxide + NADP+ + Pitavastatin-M13  (endoplasmic reticulum)
   Genes: CYP2C9 or CYP2C8

316. PTVSTM13itr
   Pitavastatin-M13 [endoplasmic reticulum] <=> Pitavastatin-M13 [cytosol]

317. PTVSTM13te
   Pitavastatin-M13 [cytosol] <=> Pitavastatin-M13 [extracellular space]

318. Glucuronidation of pitavastatin in hepatocytes
   Pitavastatin + 2 UDP-D-glucuronate => Pitavastatin-glucuronide + 2 UDP  (endoplasmic reticulum)
   Genes: UGT1A1 or UGT1A3 or UGT2B7 or UGT1A4 or UGT1A6

319. Spontaneous conversion of glucuronide to lactone form of pitavastatin in hepatocytes
   Pitavastatin-glucuronide => 2 D-Glucuronate + Pitavastatin-lactone  (endoplasmic reticulum)

320. Hydrolysis of latone to free acid form of pitavastatin in hepatocytes
   2 H2O + Pitavastatin-lactone => 2 H+ + Pitavastatin  (endoplasmic reticulum)
   Genes: PON3

321. Oxidation of pitavastatin to pitavastatin-M3 in hepatocytes
   O2 + Pitavastatin => 2 H2O + Pitavastatin-M3  (endoplasmic reticulum)
   Genes: CYP3A4

322. PTVSTM3itr
   Pitavastatin-M3 [cytosol] <=> Pitavastatin-M3 [endoplasmic reticulum]

323. PTVSTLACitr
   Pitavastatin-lactone [endoplasmic reticulum] <=> Pitavastatin-lactone [cytosol]

324. Exit of pravastatin-lactone into hepatic vein
   Pitavastatin-lactone [cytosol] <=> Pitavastatin-lactone [extracellular space]

325. Efflux of simvastatin by P-gp from the enterocytes into lumen
   ATP [cytosol] + H2O [cytosol] + Simvastatin lactone form [cytosol] => ADP [cytosol] + H+ [cytosol] + Phosphate [cytosol] + Simvastatin lactone form [extracellular space]
   Genes: ABCB1

326. Uptake of simvastatin by enterocytes
   Simvastatin lactone form [extracellular space] <=> Simvastatin lactone form [cytosol]

327. SMVitr
   Simvastatin lactone form [cytosol] <=> Simvastatin lactone form [endoplasmic reticulum]

328. Oxidation of simvastatin to 6-beta-hydroxy simvastatin
   H+ + NADPH + O2 + Simvastatin lactone form => 6'-beta-hydroxy simvastatin lactone + H2O + NADP+  (endoplasmic reticulum)
   Genes: CYP3A4 or CYP3A5 or CYP2C8 or CYP2D6

329. Acid catalyzed rearrangement of 6-beta-hydroxy-simvastatin to 3-hydroxy simvastatin
   6'-beta-hydroxy simvastatin lactone => 3'-hydroxy-simvastatin-lactone form  (endoplasmic reticulum)
   Genes: CYP3A4 or CYP3A5 or CYP2C8 or CYP2D6

330. 3HSMVitr
   3'-hydroxy-simvastatin-lactone form [endoplasmic reticulum] <=> 3'-hydroxy-simvastatin-lactone form [cytosol]

331. Conversion of 3-hydroxy simvastatin lactone to acid form
   3'-hydroxy-simvastatin-lactone form + H2O => 3'-hydroxy-simvastatin-acid form + H+  (cytosol)
   Genes: PON3

332. Efflux of 3-hydroxy-simvastatin-acid form into bile
   3'-hydroxy-simvastatin-acid form [cytosol] + ATP [cytosol] + H2O [cytosol] => 3'-hydroxy-simvastatin-acid form [extracellular space] + ADP [cytosol] + H+ [cytosol] + Phosphate [cytosol]

333. 6HSMVitr
   6'-beta-hydroxy simvastatin lactone [endoplasmic reticulum] <=> 6'-beta-hydroxy simvastatin lactone [cytosol]

334. Conversion of 6-beta-hydroxy simvastatin lactone to acid form
   6'-beta-hydroxy simvastatin lactone + H2O => 6'-beta-hydroxy simvastatin acid + H+  (cytosol)
   Genes: PON3

335. Efflux of 6-beta-hydroxy simvastatin acid into bile
   6'-beta-hydroxy simvastatin acid [cytosol] + ATP [cytosol] + H2O [cytosol] => 6'-beta-hydroxy simvastatin acid [extracellular space] + ADP [cytosol] + H+ [cytosol] + Phosphate [cytosol]

336. Formation of 3,5-dihydrodoil simvastatin
   H+ + NADPH + O2 + Simvastatin lactone form => 3',5'-dihydrodiol-simvastatin-lactone form + H2O + NADP+  (endoplasmic reticulum)
   Genes: CYP3A4 or CYP3A5 or CYP2C8 or CYP2D6

337. 35DSMVitr
   3',5'-dihydrodiol-simvastatin-lactone form [endoplasmic reticulum] <=> 3',5'-dihydrodiol-simvastatin-lactone form [cytosol]

338. Efflux of 3,5-dihydrodiol-simvastatin-lactone form into bile
   3',5'-dihydrodiol-simvastatin-lactone form [cytosol] + ATP [cytosol] + H2O [cytosol] => 3',5'-dihydrodiol-simvastatin-lactone form [extracellular space] + ADP [cytosol] + H+ [cytosol] + Phosphate [cytosol]

339. Oxidation of simvastatin to 6-exomethylene lactone form
   H+ + NADPH + O2 + Simvastatin lactone form => 6'-exomethylene-simvastatin-lactone form + 2 H2O + NADP+  (endoplasmic reticulum)
   Genes: CYP3A4 or CYP3A5 or CYP2C8 or CYP2D6

340. Oxidation of 6-exomethylene simvastatin to 6-beta-hydroxy methyl simvastatin
   6'-exomethylene-simvastatin-lactone form + H2O + H+ + NADPH + O2 => 6'-beta-hydroxy-methyl-simvastatin-lactone form + Hydrogen peroxide + NADP+  (endoplasmic reticulum)
   Genes: CYP3A4 or CYP3A5 or CYP2C8 or CYP2D6

341. 6HMSMVitr
   6'-beta-hydroxy-methyl-simvastatin-lactone form [cytosol] <=> 6'-beta-hydroxy-methyl-simvastatin-lactone form [endoplasmic reticulum]

342. Oxidation of 6-exomethylene simvastatin to 6-beta-hydroxy carboxy simvastatin lactone form
   6'-exomethylene-simvastatin-lactone form + NADPH + 2 O2 => 6'-beta-carboxy-simvastatin-lactone form + Hydrogen peroxide + NADP+  (endoplasmic reticulum)
   Genes: CYP3A4 or CYP3A5 or CYP2C8 or CYP2D6

343. 6CSMVitr
   6'-beta-carboxy-simvastatin-lactone form [cytosol] <=> 6'-beta-carboxy-simvastatin-lactone form [endoplasmic reticulum]

344. Conversion of simvastatin pro-drug to active form
   H2O + Simvastatin lactone form => H+ + Simvastatin dihydroxy acid form  (cytosol)
   Genes: PON3

345. Conversion of open acid form to lactone form of simvastatin
   ATP + Simvastatin dihydroxy acid form => AMP + Diphosphate + Simvastatin lactone form  (cytosol)

346. Efflux of simvastatin dihydroxy acid form into bile
   ATP [cytosol] + H2O [cytosol] + Simvastatin dihydroxy acid form [cytosol] => ADP [cytosol] + H+ [cytosol] + Phosphate [cytosol] + Simvastatin dihydroxy acid form [extracellular space]
   Genes: ABCB1

347. Efflux of simvastatin dihydroxy acid form into hepatic vein
   Simvastatin dihydroxy acid form [cytosol] <=> Simvastatin dihydroxy acid form [extracellular space]

348. SMVACIDitr
   Simvastatin dihydroxy acid form [cytosol] <=> Simvastatin dihydroxy acid form [endoplasmic reticulum]

349. Glucuronidation of the open acid form of simvastatin
   Simvastatin dihydroxy acid form + UDP-D-glucuronate => Simvastatin-acyl-glucuronide + UDP  (endoplasmic reticulum)
   Genes: UGT1A1 or UGT1A3

350. Beta-glucuronidation of simvastatin-acyl-glucuronide to simvastatin dihydroxy acid form
   H2O + Simvastatin-acyl-glucuronide => D-Glucuronate + H+ + Simvastatin dihydroxy acid form  (endoplasmic reticulum)
   Genes: GUSB

351. Spontaneous conversion of glucuronide to lactone form of simvastatin
   Simvastatin-acyl-glucuronide => D-Glucuronate + Simvastatin lactone form  (endoplasmic reticulum)

352. Efflux of rosuvastatin by BCRP from the enterocytes into lumen
   ATP [cytosol] + H2O [cytosol] + Rosuvastatin [cytosol] => ADP [cytosol] + H+ [cytosol] + Phosphate [cytosol] + Rosuvastatin [extracellular space]
   Genes: ABCG2

353. Exit of rosuvastatin into hepatic vein
   Rosuvastatin [cytosol] <=> Rosuvastatin [extracellular space]

354. RSVitr
   Rosuvastatin [cytosol] <=> Rosuvastatin [endoplasmic reticulum]

355. Glucuronidation of rosuvastatin in hepatocytes
   Rosuvastatin + 2 UDP-D-glucuronate => Rosuvastatin-glucuronide + 2 UDP  (endoplasmic reticulum)

356. Spontaneous conversion to rosuvastatin-5S-lactone in hepatocytes
   Rosuvastatin-glucuronide => 2 D-Glucuronate + Rosuvastatin-5S-lactone  (endoplasmic reticulum)

357. RSVLACitr
   Rosuvastatin-5S-lactone [cytosol] <=> Rosuvastatin-5S-lactone [endoplasmic reticulum]

358. Beta-glucuronidase of rosuvastatin-glucuronide in hepatocytes
   2 H2O + Rosuvastatin-glucuronide => 2 D-Glucuronate + 2 H+ + Rosuvastatin  (endoplasmic reticulum)

359. Glucuronidation of atorvastatin to atorvastatin acyl glucuronide (G2) in hepatocytes
   Atorvastatin-acid + UDP-D-glucuronate => Atorvastatin-acyl-glucuronide / G2 + UDP  (endoplasmic reticulum)
   Genes: UGT1A3 or UGT1A4 or UGT1A1 or UGT1A8 or UGT2B7

360. Spontaneous conversion of glucuronide (G2) to lactone form of atorvastatin
   Atorvastatin-acyl-glucuronide / G2 => Atorvastatin-lactone + D-Glucuronate  (endoplasmic reticulum)

361. Oxidation of atorvastatin lactone to 2-hydroxy-atorvastatin-lactone in hepatocytes
   Atorvastatin-lactone + H+ + NADPH + O2 => 2-hydroxy-atorvastatin-lactone / ortho-hydroxy-atorvastatin lactone + H2O + NADP+  (endoplasmic reticulum)
   Genes: CYP3A4 or CYP3A5

362. Glucuronidation of 2-hydroxy-atorvastatin-lactone in hepatocytes
   2-hydroxy-atorvastatin-lactone / ortho-hydroxy-atorvastatin lactone + UDP-D-glucuronate => 2-hydroxy-atorvastatin-lactone-glucuronide + H+ + UDP  (endoplasmic reticulum)
   Genes: UGT1A3 or UGT1A4

363. 2HATVLACGLUCitr
   2-hydroxy-atorvastatin-lactone-glucuronide [endoplasmic reticulum] <=> 2-hydroxy-atorvastatin-lactone-glucuronide [cytosol]

364. Efflux of 2-hydroxy-atorvastatin-lactone-glucuronide into bile
   2-hydroxy-atorvastatin-lactone-glucuronide [cytosol] + ATP [cytosol] + H2O [cytosol] => 2-hydroxy-atorvastatin-lactone-glucuronide [extracellular space] + ADP [cytosol] + H+ [cytosol] + Phosphate [cytosol]
   Genes: ABCC2 or ABCB1

365. Oxidation of atorvastatin lactone to 4-hydroxy-atorvastatin-lactone in hepatocytes
   Atorvastatin-lactone + H+ + NADPH + O2 => 4-hydroxy-atorvastatin-lactone / para-hydroxy-atorvastatin lactone + H2O + NADP+  (endoplasmic reticulum)
   Genes: CYP3A4 or CYP3A5

366. Glucuronidation of atorvastatin lactone to atorvastain lactone ether glucuronide (G3) in hepatocytes
   Atorvastatin-lactone + UDP-D-glucuronate => Atorvastatin-lactone-ether-glucuronide / G3 + H+ + UDP  (endoplasmic reticulum)
   Genes: UGT1A3 or UGT1A4 or UGT1A1 or UGT1A8 or UGT2B7

367. Spontaneous conversion of atorvastain lactone ether glucuronide (G3) to atorvastatin-lactone in hepatocytes
   Atorvastatin-lactone-ether-glucuronide / G3 + H2O => Atorvastatin-lactone + D-Glucuronate  (endoplasmic reticulum)

368. ATVLACitr
   Atorvastatin-lactone [cytosol] <=> Atorvastatin-lactone [endoplasmic reticulum]

369. Glucuronidation of atorvastatin to atorvastatin ether glucuronide (G1) in hepatocytes
   Atorvastatin-acid + 2 UDP-D-glucuronate => Atorvastatin-ether-glucuronide -G1 + 2 H+ + 2 UDP  (endoplasmic reticulum)
   Genes: UGT1A3 or UGT1A4 or UGT1A9

370. Spontaneous conversion of atorvastatin ether glucuronide (G1) to atorvastatin-acid
   Atorvastatin-ether-glucuronide -G1 + 2 H2O => Atorvastatin-acid + 2 D-Glucuronate  (endoplasmic reticulum)

371. Uptake of torasemide into hepatocytes via OAT1
   2-Oxoglutarate [cytosol] + Sodium [extracellular space] + Torasemide [extracellular space] <=> 2-Oxoglutarate [extracellular space] + Sodium [cytosol] + Torasemide [cytosol]
   Genes: SLC22A6

372. Efflux of losartan by P-gp from the enterocytes into lumen
   ATP [cytosol] + H2O [cytosol] + Losartan [cytosol] => ADP [cytosol] + H+ [cytosol] + Losartan [extracellular space] + Phosphate [cytosol]
   Genes: ABCB1

Subsystem: Drug metabolism